Organism: Homo sapiens
Source: CollecTRI2
Regulator class: candidate transcription cofactor
Content: signed links from curated resources and from text mining of abstracts (ExTRI2); counts in brackets are statements of an increase or a decrease

Activated targets (45):
- ACTA2 (actin alpha 2, smooth muscle): ExTRI2; PMID 20803090
- ALK (ALK receptor tyrosine kinase): ExTRI2; PMID 28326957
- BMPR2 (bone morphogenetic protein receptor type 2): GOA
- CD40 (CD40 molecule): ExTRI2 (2 up, 0 down); PMID 17967972
- CDH2 (cadherin 2): ExTRI2; PMID 28445989
- CEMIP (cell migration inducing hyaluronidase 1): ExTRI2; PMID 30718510
- CRYAB (crystallin alpha B): ExTRI2; PMID 24072698
- EFNB2 (ephrin B2): ExTRI2, GOA (7 up, 0 down); PMID 22622516, 11062473, 24191040
- ENG (endoglin): ExTRI2, GOA (7 up, 2 down); PMID 12384983, 24896812, 15993872, 15375013, 26245826, 16155196, 23124896
- FLT1 (fms related receptor tyrosine kinase 1): ExTRI2 (2 up, 0 down); PMID 30571259
- HEY1 (hes related family bHLH transcription factor with YRPW motif 1): ExTRI2 (3 up, 0 down); PMID 25557927, 22421041, 26577899
- HEY2 (hes related family bHLH transcription factor with YRPW motif 2): ExTRI2 (2 up, 0 down); PMID 25557927, 22421041
- HOXD3 (homeobox D3): ExTRI2; PMID 32061928
- ICAM1 (intercellular adhesion molecule 1): ExTRI2; PMID 28646109
- ID1 (inhibitor of DNA binding 1): ExTRI2, GOA (8 up, 1 down); PMID 12384983, 20124460, 15923183, 19147015, 19267544, 18473417, 17068149, 23867624 and 3 more
- ID2 (inhibitor of DNA binding 2): ExTRI2, GOA (3 up, 0 down); PMID 12384983, 35190826
- IL33R (interleukin 33 receptor): ExTRI2; PMID 12384983
- LEP (leptin): ExTRI2; PMID 22087763
- MGP (matrix Gla protein): ExTRI2 (3 up, 0 down); PMID 17074310, 21765215, 18948634, 22474252
- MMP1 (matrix metallopeptidase 1): ExTRI2; PMID 28445989
- MMP13 (matrix metallopeptidase 13): ExTRI2 (4 up, 0 down); PMID 19494318, 20156325, 29257223, 24928920
- MMP2 (matrix metallopeptidase 2): ExTRI2; PMID 19539633
- OCLN (occludin): ExTRI2 (3 up, 0 down); PMID 18829861, 29880487
- PDGFB (platelet derived growth factor subunit B): ExTRI2; PMID 29593101
- PDGFRB (platelet derived growth factor receptor beta): ExTRI2; PMID 23241407
- PGF (placental growth factor): ExTRI2 (2 up, 0 down); PMID 31034502
- PPM1A (protein phosphatase, Mg2+/Mn2+ dependent 1A): ExTRI2; PMID 16571110
- PPP1CA (protein phosphatase 1 catalytic subunit alpha): ExTRI2; PMID 16571110
- SGK1 (serum/glucocorticoid regulated kinase 1): ExTRI2 (2 up, 0 down); PMID 29478089
- SLCO1A2 (solute carrier organic anion transporter family member 1A2): ExTRI2; PMID 33168642
- SMAD1 (SMAD family member 1): ExTRI2 (3 up, 1 down); PMID 12384983, 34453745, 22498737, 37901025
- SMAD4 (SMAD family member 4): ExTRI2; PMID 29976569
- SMAD5 (SMAD family member 5): ExTRI2; PMID 22498737
- SMAD6 (SMAD family member 6): ExTRI2 (2 up, 0 down); PMID 12384983, 15923183
- SMAD7 (SMAD family member 7): ExTRI2 (3 up, 0 down); PMID 12384983, 15923183, 16571110
- SNAI2 (snail family transcriptional repressor 2): ExTRI2; PMID 28445989
- SP7 (Sp7 transcription factor): ExTRI2; PMID 34453745
- STAT1 (signal transducer and activator of transcription 1): ExTRI2; PMID 12384983
- TGFBR1 (transforming growth factor beta receptor 1): ExTRI2, GOA (3 up, 3 down); PMID 18829861, 26720610, 17074310, 10716993
- TLR4 (toll like receptor 4): ExTRI2; PMID 27647829
- TLX2 (T cell leukemia homeobox 2): ExTRI2; PMID 11376113
- TMEM100 (transmembrane protein 100): ExTRI2; PMID 25538155, 22783020, 20848592, 32112176, 30497530, 28751863
- VCAM1 (vascular cell adhesion molecule 1): ExTRI2 (2 up, 0 down); PMID 27647829, 28646109
- VEGFA (vascular endothelial growth factor A): ExTRI2 (7 up, 5 down); PMID 19506300, 28352232, 21765215, 22474252, 27897192, 18948634, 19539633, 18949376
- VIM (vimentin): ExTRI2; PMID 28445989

Repressed targets (18):
- AKT1 (AKT serine/threonine kinase 1): ExTRI2 (2 up, 1 down); PMID 29976569, 32762495
- ANGPT2 (angiopoietin 2): ExTRI2 (0 up, 2 down); PMID 18829861
- BMP1 (bone morphogenetic protein 1): ExTRI2; PMID 22474252
- CCN2 (cellular communication network factor 2): ExTRI2 (3 up, 4 down); PMID 17657819, 24594380, 21344387, 17317656
- CD34 (CD34 molecule): GOA
- CXCR4 (C-X-C motif chemokine receptor 4): ExTRI2; PMID 12384983, 32954380
- EDN1 (endothelin 1): ExTRI2 (1 up, 1 down); PMID 21344387, 31747868
- EFNA1 (ephrin A1): ExTRI2; PMID 12384983
- FN1 (fibronectin 1): ExTRI2 (0 up, 4 down); PMID 24594380, 18333754, 23945497
- IL34 (interleukin 34): ExTRI2; PMID 27865758
- ITGB8 (integrin subunit beta 8): ExTRI2; PMID 27352867
- KDR (kinase insert domain receptor): ExTRI2 (0 up, 2 down); PMID 22622516
- LYVE1 (lymphatic vessel endothelial hyaluronan receptor 1): ExTRI2; PMID 23741013
- NPPB (natriuretic peptide B): ExTRI2; PMID 28820968
- PIK3R1 (phosphoinositide-3-kinase regulatory subunit 1): ExTRI2; PMID 29449337
- ROBO4 (roundabout guidance receptor 4): ExTRI2; PMID 36634143
- SERPINE1 (serpin family E member 1): ExTRI2 (1 up, 1 down); PMID 18333754, 10187774
- SPTSSB (serine palmitoyltransferase small subunit B): ExTRI2; PMID 29357852

Targets with no sign in the literature, given a positive sign by the database's default rules (9):
- RSPO3 (R-spondin 3): ExTRI2; PMID 35776660
- ADM (adrenomedullin): ExTRI2; PMID 35336733
- CLEC14A (C-type lectin domain containing 14A): ExTRI2; PMID 30132150
- CSNK2A2 (casein kinase 2 alpha 2): ExTRI2; PMID 29976569
- RBPMS (RNA binding protein, mRNA processing factor): ExTRI2; PMID 27688842
- GJA5 (gap junction protein alpha 5): ExTRI2; PMID 26821948
- WNT2 (Wnt family member 2): ExTRI2; PMID 35776660
- GDF2 (growth differentiation factor 2): ExTRI2; PMID 17311849, 27528761, 22347366
- BMP10 (bone morphogenetic protein 10): ExTRI2; PMID 27528761

Regulator: ACVRL1 (activin A receptor like type 1)
